Pamidronate
Rattus norvegicus, Comparative Toxicogenomics Database, MeSH D000077268

Pamidronate results in decreased activity of protein:
- Fdps (PMID 18325729)
- Pon1 (PMID 27387541)

Interactions in context:
- [Pamidronate results in decreased activity of PON1 protein] which results in decreased metabolism of homocysteine thiolactone (PMID 27387541)
- [Pamidronate results in decreased activity of PON1 protein] which results in decreased metabolism of Paraoxon (PMID 27387541)
- [Pamidronate results in decreased activity of PON1 protein] which results in decreased metabolism of phenyl acetate (PMID 27387541)

Effects on cell and tissue processes:
- Pamidronate affects the reaction [Norepinephrine results in increased regulation of blood pressure], in Bone Marrow (PMID 16227646)
- Pamidronate inhibits the reaction [Epinephrine inhibits the reaction [Phentolamine results in decreased regulation of blood pressure]], in Bone Marrow (PMID 16227646)
- Pamidronate inhibits the reaction [Epinephrine results in increased regulation of blood pressure], in Bone Marrow (PMID 16227646)
- Pamidronate inhibits the reaction [Norepinephrine inhibits the reaction [Phentolamine results in decreased regulation of blood pressure]], in Bone Marrow (PMID 16227646)
- Pamidronate results in increased regulation of blood pressure, in Bone Marrow (PMID 16227646)
